Curated chemical-gene interactions, Comparative Toxicogenomics Database (part 20 of 50)
Organism: Mus musculus

- Troglitazone inhibits the reaction [the compound results in increased expression of IL6 mRNA] (PMID 10807946)
- U 0126 inhibits the reaction [the compound results in increased secretion of IL6 protein] (PMID 1970628)
- Uridine Diphosphate promotes the reaction [the compound results in increased secretion of IL6 protein] (PMID 18523137)
- vanadyl sulfate affects the reaction [the compound results in increased expression of IL6 protein] (PMID 16217019)
- VEGFC protein inhibits the reaction [the compound results in increased secretion of IL6 protein] (PMID 33157413)
- Vinyl Chloride metabolite promotes the reaction [the compound results in increased expression of IL6 mRNA] (PMID 26962056)
- Y 27632 promotes the reaction [[the compound co-treated with TNF] results in increased expression of IL6 protein] (PMID 17729120)
- yu ping feng san inhibits the reaction [the compound results in increased expression of IL6 mRNA] (PMID 24244327)
- yu ping feng san inhibits the reaction [the compound results in increased expression of IL6 protein] (PMID 24244327)
- ZFP36 mutant form inhibits the reaction [the compound results in increased expression of IL6 mRNA] (PMID 22093924)
- Zinc Oxide promotes the reaction [the compound results in increased secretion of IL6 protein] (PMID 31804693)
- zinc protoporphyrin inhibits the reaction [2-(3-benzoyl)-4-hydroxy-1,1-dioxo-2H-1,2-benzothiazine-2-yl-1-phenylethanone inhibits the reaction [the compound results in increased expression of IL6 mRNA]] (PMID 27523796)
- zinc protoporphyrin inhibits the reaction [8-oxoberberine inhibits the reaction [[the compound co-treated with Galactosamine] results in increased expression of IL6 protein]] (PMID 35691465)
- zinc protoporphyrin inhibits the reaction [sesamol inhibits the reaction [the compound results in increased secretion of IL6 protein]] (PMID 30261164)
- zinc protoporphyrin inhibits the reaction [[sodium arsenite results in increased abundance of Arsenic] inhibits the reaction [the compound results in increased expression of IL6 mRNA]] (PMID 33049506)
- zinc protoporphyrin inhibits the reaction [[sodium arsenite results in increased abundance of Arsenic] inhibits the reaction [the compound results in increased secretion of IL6 protein]] (PMID 33049506)
- IL6RA results in increased susceptibility to the compound (PMID 25429137)
- jujuboside A affects the reaction [[Midazolam co-treated with the compound] affects the expression of IL6RA mRNA] (PMID 37330271)
- [Midazolam co-treated with the compound] affects the expression of IL6RA mRNA (PMID 37330271)
- NFIL3 protein affects the reaction [jujuboside A affects the reaction [[Midazolam co-treated with the compound] affects the expression of IL6RA mRNA]] (PMID 37330271)
- Cryptoxanthins inhibits the reaction [the compound results in decreased expression of INHBB mRNA] (PMID 26686910)
- [Tetrachlorodibenzodioxin co-treated with the compound] results in decreased methylation of INO80B gene (PMID 21212295)
- 3,4-dihydroxybenzohydroxamic acid inhibits the reaction [the compound results in increased expression of IRAK1 mRNA] (PMID 25843059)
- Curcumin inhibits the reaction [the compound results in increased degradation of IRAK1 protein] (PMID 16678799)
- ginsenoside Re inhibits the reaction [the compound results in increased degradation of IRAK1 protein] (PMID 22849695)
- ginsenoside Re inhibits the reaction [the compound results in increased phosphorylation of IRAK1 protein] (PMID 22849695)
- helenalin inhibits the reaction [the compound results in increased degradation of IRAK1 protein] (PMID 16678799)
- IRAK1 protein promotes the reaction [the compound inhibits the reaction [TGFB1 protein results in increased expression of SMAD6 mRNA]] (PMID 21295571)
- IRAK1 protein promotes the reaction [the compound results in increased phosphorylation of SMAD3 protein] (PMID 21295571)
- [the compound results in increased activity of IRAK1 protein] which results in increased phosphorylation of TAK1 protein (PMID 21276822)
- the compound results in increased phosphorylation of and results in increased activity of IRAK1 protein (PMID 19159680)
- the compound results in increased phosphorylation of and results in increased ubiquitination of and results in increased degradation of IRAK1 protein (PMID 21232528)
- Xanthones inhibits the reaction [the compound results in increased phosphorylation of and results in increased ubiquitination of and results in increased degradation of IRAK1 protein] (PMID 21232528)
- 3,4-dihydroxybenzohydroxamic acid inhibits the reaction [the compound results in increased expression of IRAK2 mRNA] (PMID 25843059)
- IRAK2 protein promotes the reaction [the compound promotes the reaction [TLR4 protein results in decreased degradation of ZFP36 protein]] (PMID 21291324)
- IRAK2 protein promotes the reaction [the compound results in increased activity of MAP2K3 protein] (PMID 21291324)
- IRAK2 protein promotes the reaction [the compound results in increased activity of MAP2K6 protein] (PMID 21291324)
- IRAK2 protein promotes the reaction [the compound results in increased activity of MKNK1 protein] (PMID 21291324)
- (+)-JQ1 compound inhibits the reaction [the compound results in increased expression of IRAK3 mRNA] (PMID 25890327)
- ginsenoside Re inhibits the reaction [the compound results in increased degradation of IRAK4 protein] (PMID 22849695)
- iberin inhibits the reaction [the compound results in increased phosphorylation of IRAK4 protein] (PMID 25294874)
- Glucosamine inhibits the reaction [the compound results in increased expression of IRF1 mRNA] (PMID 20737476)
- (+)-JQ1 compound inhibits the reaction [the compound results in increased expression of IRF1 mRNA] (PMID 25890327, 26582142)
- Hirudins inhibits the reaction [[the compound co-treated with Adenosine Triphosphate] results in increased expression of IRF2 mRNA] (PMID 34212273)
- [the compound co-treated with Adenosine Triphosphate] results in increased expression of IRF2 mRNA (PMID 34212273)
- 4-hydroxy-2-nonenal inhibits the reaction [the compound results in increased activity of IRF3 protein] (PMID 19627980)
- 4-hydroxy-2-nonenal inhibits the reaction [the compound results in increased phosphorylation of IRF3 protein] (PMID 19627980)
- apigenin-6,8-di-C-glycopyranoside inhibits the reaction [the compound results in increased phosphorylation of and results in increased expression of IRF3 protein] (PMID 31350693)
- Arsenic Trioxide inhibits the reaction [the compound results in increased phosphorylation of IRF3 protein] (PMID 23106696)
- Chloroquine inhibits the reaction [the compound results in increased phosphorylation of IRF3 protein] (PMID 25780039)
- cinnamaldehyde inhibits the reaction [the compound results in increased activity of IRF3 protein] (PMID 17920563)
- cirsimarin inhibits the reaction [the compound results in increased phosphorylation of IRF3 protein] (PMID 30053449)
- cudratricusxanthone A inhibits the reaction [the compound results in increased phosphorylation of and results in increased expression of IRF3 protein] (PMID 31350693)
- Curcumin inhibits the reaction [[the compound binds to TLR4 protein] which results in increased activity of IRF3 protein] (PMID 16678799)
- Curcumin inhibits the reaction [the compound results in increased activity of IRF3 protein] (PMID 16678799)
- ethyl N-allyl-N-(2-methyl-3-(4-(4-amidinophenoxycarbonyl)phenyl)propenoyl)aminoacetate methanesulfonate inhibits the reaction [the compound results in increased phosphorylation of and results in increased activity of IRF3 protein] (PMID 20023007)
- ethyl N-allyl-N-(2-methyl-3-(4-(4-amidinophenoxycarbonyl)phenyl)propenoyl)aminoacetate methanesulfonate inhibits the reaction [the compound results in increased phosphorylation of IRF3 protein] (PMID 20023007)
- [the compound binds to TLR4 protein] which results in increased activity of IRF3 protein (PMID 16678799)
- the compound promotes the reaction [IRF3 protein binds to IRF3 protein] (PMID 19426678)
- the compound promotes the reaction [the compound results in increased phosphorylation of IRF3 protein] (PMID 25780039)
- the compound results in increased phosphorylation of and results in increased activity of IRF3 protein (PMID 16116226, 20023007)
- the compound results in increased phosphorylation of and results in increased expression of IRF3 protein (PMID 31350693)
- Luteolin inhibits the reaction [the compound promotes the reaction [IRF3 protein binds to IRF3 protein]] (PMID 19426678)
- Luteolin inhibits the reaction [the compound results in increased phosphorylation of IRF3 protein] (PMID 19426678)
- MAPKAPK2 protein affects the reaction [the compound results in increased phosphorylation of IRF3 protein] (PMID 21586572)
- methyldithiocarbamate inhibits the reaction [the compound results in increased expression of IRF3 mRNA] (PMID 24056979)
- pitavastatin inhibits the reaction [the compound results in increased phosphorylation of IRF3 protein] (PMID 18323514)
- Resveratrol inhibits the reaction [the compound results in increased phosphorylation of and results in increased activity of IRF3 protein] (PMID 16116226)
- scolymoside inhibits the reaction [the compound results in increased phosphorylation of and results in increased expression of IRF3 protein] (PMID 31350693)
- Sodium Selenite inhibits the reaction [the compound results in increased activity of IRF3 protein] (PMID 18279804)
- Sodium Selenite inhibits the reaction [the compound results in increased phosphorylation of IRF3 protein] (PMID 18279804)
- trametinib promotes the reaction [the compound results in increased phosphorylation of IRF3 protein] (PMID 25780039)
- methyldithiocarbamate inhibits the reaction [the compound affects the expression of IRF4 mRNA] (PMID 24056979)
- methyldithiocarbamate inhibits the reaction [the compound affects the expression of IRF5 mRNA] (PMID 24056979)
- chaetoglobosins inhibits the reaction [the compound results in increased expression of IRF7 mRNA] (PMID 33285210)
- (+)-JQ1 compound inhibits the reaction [the compound results in increased expression of IRF7 mRNA] (PMID 25890327, 26582142)
- methyldithiocarbamate inhibits the reaction [the compound results in increased expression of IRF7 mRNA] (PMID 24056979)
- (+)-JQ1 compound inhibits the reaction [the compound results in increased expression of IRF8 mRNA] (PMID 26582142)
- TLR4 protein affects the reaction [the compound results in increased expression of IRF8 mRNA] (PMID 11123339)
- (+)-JQ1 compound inhibits the reaction [the compound results in increased expression of IRF9 mRNA] (PMID 25890327, 26582142)
- (+)-JQ1 compound inhibits the reaction [the compound results in increased expression of IRGM1 mRNA] (PMID 25890327)
- [the compound co-treated with bavachinin] results in increased expression of IRGM1 mRNA (PMID 38969277)
- methyldithiocarbamate inhibits the reaction [the compound results in increased expression of IRGM1 mRNA] (PMID 24056979)
- methyldithiocarbamate inhibits the reaction [the compound affects the expression of IRGM2 mRNA] (PMID 24056979)
- 17-ethynyl-5-androstene-3, 7, 17-triol inhibits the reaction [the compound results in increased phosphorylation of IRS1 protein] (PMID 22384159)
- genipin inhibits the reaction [the compound results in increased expression of ISG15 mRNA] (PMID 22687549)
- (+)-JQ1 compound inhibits the reaction [the compound results in increased expression of ISG15 mRNA] (PMID 25890327)
- methyldithiocarbamate inhibits the reaction [the compound results in increased expression of ISG15 mRNA] (PMID 24056979)
- (+)-JQ1 compound inhibits the reaction [the compound results in increased expression of ISG20 mRNA] (PMID 26582142)
- (+)-JQ1 compound inhibits the reaction [the compound results in increased expression of ITGA5 mRNA] (PMID 25890327)
- Staurosporine inhibits the reaction [the compound results in increased expression of ITGAL mRNA] (PMID 10198263)
- Staurosporine inhibits the reaction [the compound results in increased expression of ITGAL protein] (PMID 10198263)
- Fluoxetine inhibits the reaction [the compound results in increased expression of ITGAM protein] (PMID 21575647)
- ITGAM protein affects the reaction [the compound affects the localization of and results in increased activity of [NFKB1 protein binds to RELA protein]] (PMID 11123339)
- ITGAM protein affects the reaction [the compound results in increased expression of PTGS2 mRNA] (PMID 11123339)
- ITGAM protein affects the reaction [the compound results in increased phosphorylation of MAPK1 protein] (PMID 11123339)
- ITGAM protein affects the reaction [the compound results in increased phosphorylation of MAPK3 protein] (PMID 11123339)
- ITGAM protein affects the reaction [the compound results in increased phosphorylation of MAPK8 protein] (PMID 11123339)
- ML 7 inhibits the reaction [the compound results in increased expression of ITGAM protein] (PMID 19374788)
- tepoxalin inhibits the reaction [the compound results in increased expression of ITGAM protein] (PMID 8566054)
- zileuton inhibits the reaction [the compound results in increased expression of ITGAM protein] (PMID 15328337)
- indirubin-3'-monoxime inhibits the reaction [the compound results in increased expression of ITGAX protein] (PMID 21948866)
- indole-3-carbinol inhibits the reaction [the compound results in increased expression of ITGAX protein] (PMID 21948866)
- [the compound binds to and results in increased activity of TLR4 protein] which results in increased expression of ITGAX protein (PMID 21097750)
- [the compound co-treated with indole-3-carbinol] results in decreased expression of ITGAX protein (PMID 21948866)
- Tetrachlorodibenzodioxin inhibits the reaction [[the compound binds to and results in increased activity of TLR4 protein] which results in increased expression of ITGAX protein] (PMID 21097750)
- [the compound co-treated with 2,4-Dichlorophenoxyacetic Acid] results in increased expression of ITGB1 mRNA (PMID 33865415)
- [the compound co-treated with 2,4-Dichlorophenoxyacetic Acid] results in increased expression of ITGB1 protein (PMID 33865415)
- Estradiol inhibits the reaction [the compound results in increased expression of ITIH4 mRNA] (PMID 16977382)
- [Tetrachlorodibenzodioxin co-treated with the compound] results in decreased methylation of IZUMO1R gene (PMID 21212295)
- cirsimarin inhibits the reaction [the compound results in increased phosphorylation of JAK1 protein] (PMID 30053449)
- hesperetin analog affects the reaction [PPARG protein affects the reaction [the compound results in increased phosphorylation of JAK1 protein]] (PMID 28428136)
- kaempferol 7-O-glucoside inhibits the reaction [the compound results in increased phosphorylation of JAK1 protein] (PMID 29470957)
- PPARG protein affects the reaction [the compound results in increased phosphorylation of JAK1 protein] (PMID 28428136)
- Resveratrol promotes the reaction [the compound results in increased phosphorylation of JAK1 protein] (PMID 25576658)
- cirsimarin inhibits the reaction [the compound results in increased phosphorylation of JAK2 protein] (PMID 30053449)
- kaempferol 7-O-glucoside inhibits the reaction [the compound results in increased phosphorylation of JAK2 protein] (PMID 29470957)
- [the compound results in increased activity of JAK2 protein] which results in increased activity of STAT3 protein (PMID 24486434)
- nitazoxanide inhibits the reaction [the compound results in increased phosphorylation of JAK2 protein] (PMID 38663798)
- prim-O-glucosylcimifugin inhibits the reaction [the compound results in increased phosphorylation of JAK2 protein] (PMID 28839360)
- protosappanin A inhibits the reaction [the compound results in increased phosphorylation of JAK2 protein] (PMID 28991528)
- tizoxanide inhibits the reaction [the compound results in increased phosphorylation of JAK2 protein] (PMID 38663798)
- Tetrachlorodibenzodioxin inhibits the reaction [the compound results in increased expression of JCHAIN mRNA] (PMID 14600275, 18483191, 19675145)
- alpha-chaconine inhibits the reaction [the compound results in increased expression of JUN protein modified form] (PMID 25913072)
- apigenin-6,8-di-C-glycopyranoside inhibits the reaction [the compound affects the phosphorylation of and affects the expression of and affects the localization of JUN protein] (PMID 31350693)
- Arsenic Trioxide promotes the reaction [the compound results in increased phosphorylation of and results in increased activity of JUN protein] (PMID 23106696)
- cudratricusxanthone A inhibits the reaction [the compound affects the phosphorylation of and affects the expression of and affects the localization of JUN protein] (PMID 31350693)
- [Drugs, Chinese Herbal co-treated with niuhuang] promotes the reaction [the compound affects the localization of JUN protein] (PMID 23256447)
- flavokawain A inhibits the reaction [the compound results in increased phosphorylation of JUN protein] (PMID 23727179)
- Ginkgo biloba extract inhibits the reaction [the compound results in increased activity of JUN protein] (PMID 11543732)
- licochalcone B analog inhibits the reaction [the compound affects the localization of JUN protein] (PMID 25451593)
- the compound affects the phosphorylation of and affects the expression of and affects the localization of JUN protein (PMID 31350693)
- [the compound co-treated with Ozone] results in increased expression of JUN mRNA (PMID 16864405)
- the compound results in increased expression of and results in increased activity of JUN protein (PMID 10755711)
- the compound results in increased phosphorylation of and results in increased activity of JUN protein (PMID 23106696)
- Luteolin inhibits the reaction [the compound results in increased phosphorylation of JUN protein] (PMID 37390879)
- Pentobarbital inhibits the reaction [the compound results in increased activity of JUN protein] (PMID 17545946)
- Quercetin inhibits the reaction [the compound results in increased activity of JUN protein] (PMID 11543732)
- scolymoside inhibits the reaction [the compound affects the phosphorylation of and affects the expression of and affects the localization of JUN protein] (PMID 31350693)
- Tetrachlorodibenzodioxin inhibits the reaction [the compound results in increased expression of JUN mRNA] (PMID 12051995)
- Tetrachlorodibenzodioxin inhibits the reaction [the compound results in increased phosphorylation of JUN protein] (PMID 20348231)
- Tetrachlorodibenzodioxin promotes the reaction [the compound results in increased expression of JUN protein] (PMID 20348231)
- wogonin inhibits the reaction [the compound results in increased phosphorylation of JUN protein] (PMID 17570322)
- Xanthones inhibits the reaction [the compound results in increased expression of JUN protein] (PMID 21232528)
- the compound results in increased expression of and results in increased activity of JUNB protein (PMID 10755711)
- luteolin 3'-glucuronide inhibits the reaction [the compound results in increased expression of JUNB mRNA] (PMID 27170112)
- luteolin-7-O-glucuronide inhibits the reaction [the compound results in increased expression of JUNB mRNA] (PMID 27170112)
- the compound results in increased expression of and results in increased activity of JUND protein (PMID 10755711)
- KCNJ10 protein promotes the reaction [the compound results in increased expression of NLRP3 protein] (PMID 34474083)
- KCNJ8 gene mutant form results in increased susceptibility to the compound (PMID 18026101)
- [Tetrachlorodibenzodioxin co-treated with the compound] results in increased methylation of KCNK7 gene (PMID 21212295)
- (+)-JQ1 compound inhibits the reaction [the compound results in increased expression of KDM4A mRNA] (PMID 25890327)
- [Tetrachlorodibenzodioxin co-treated with the compound] results in increased methylation of KDM5A gene (PMID 21212295)
- 8-oxoberberine promotes the reaction [[the compound co-treated with Galactosamine] results in increased degradation of KEAP1 protein] (PMID 35691465)
- liensinine inhibits the reaction [the compound results in increased expression of KEAP1 protein] (PMID 38692452)
- [the compound co-treated with Galactosamine] results in increased degradation of KEAP1 protein (PMID 35691465)
- Silymarin inhibits the reaction [[the compound co-treated with Galactosamine] results in increased degradation of KEAP1 protein] (PMID 35691465)
- Silymarin promotes the reaction [[the compound co-treated with Galactosamine] results in increased degradation of KEAP1 protein] (PMID 35691465)
- genipin inhibits the reaction [the compound results in increased expression of KLF2 mRNA] (PMID 22687549)
- (+)-JQ1 compound inhibits the reaction [the compound results in increased expression of KLF7 mRNA] (PMID 26582142)
- methyldithiocarbamate inhibits the reaction [the compound results in increased expression of KLRK1 mRNA] (PMID 24056979)
- [the compound co-treated with intybin] results in decreased expression of KPNA3 mRNA (PMID 33684389)
- [the compound co-treated with intybin] results in decreased expression of KPNA3 protein (PMID 33684389)
- [the compound co-treated with 4-(N-methyl-N-nitrosamino)-1-(3-pyridyl)-1-butanone] results in increased mutagenesis of KRAS gene (PMID 21868532)
- [Tetrachlorodibenzodioxin co-treated with the compound] results in decreased methylation of KRR1 gene (PMID 21212295)
- genipin inhibits the reaction [the compound results in decreased expression of LAPTM5 mRNA] (PMID 22687549)
- Estradiol inhibits the reaction [the compound results in increased expression of LCN2 mRNA] (PMID 16977382)
- LCN2 protein inhibits the reaction [the compound results in increased expression of NOS2 mRNA] (PMID 18292240)
- LCN2 protein inhibits the reaction [the compound results in increased expression of TNF mRNA] (PMID 18292240)
- [Monocrotaline co-treated with the compound] results in increased secretion of LEP protein (PMID 21327618)
- TF mRNA affects the reaction [[Monocrotaline co-treated with the compound] results in increased secretion of LEP protein] (PMID 21327618)
- (+)-JQ1 compound inhibits the reaction [the compound results in increased expression of LGALS9 mRNA] (PMID 25890327)
- bardoxolone methyl inhibits the reaction [the compound results in increased expression of and results in increased secretion of LIF protein] (PMID 26918785)
- the compound results in increased expression of and results in increased secretion of LIF protein (PMID 26918785)
- Quercetin promotes the reaction [the compound results in increased expression of LINGO1 mRNA] (PMID 22185406)
- [Tetrachlorodibenzodioxin co-treated with the compound] results in decreased methylation of LINGO2 gene (PMID 21212295)
- [Tetrachlorodibenzodioxin co-treated with the compound] results in decreased methylation of LIPC gene (PMID 21212295)
- 3,4-dihydroxybenzohydroxamic acid promotes the reaction [the compound results in increased expression of LPAR1 mRNA] (PMID 25843059)
- LPAR1 affects the susceptibility to the compound (PMID 21821728)
- pyrazolanthrone inhibits the reaction [the compound results in decreased expression of LPL mRNA] (PMID 21873422)
- Estradiol inhibits the reaction [the compound results in increased expression of LRP1 mRNA] (PMID 16977382)
- Dexamethasone inhibits the reaction [the compound results in increased expression of LRRC17 mRNA] (PMID 22185406)
- (+)-JQ1 compound inhibits the reaction [the compound results in increased expression of LRRC25 mRNA] (PMID 25890327)
- LRRK2 protein affects the reaction [the compound results in decreased expression of SLC6A3 protein] (PMID 32247534)
- LRRK2 protein affects the reaction [the compound results in increased expression of WASF2 protein] (PMID 32247534)
- LRRK2 protein affects the susceptibility to [the compound co-treated with Paraquat] (PMID 32247534)
- Dexamethasone promotes the reaction [the compound results in decreased expression of LRRN1 mRNA] (PMID 22185406)
- 3,4-dihydroxybenzohydroxamic acid affects the reaction [the compound results in increased expression of LTA mRNA] (PMID 25843059)
- Clopidogrel inhibits the reaction [the compound results in increased expression of LTB4R1 mRNA] (PMID 19172522)
- [LTF protein co-treated with Phosphatidylcholines co-treated with Phytosterols] inhibits the reaction [the compound results in increased expression of TNF protein] (PMID 16141546)
- CRT 0066101 inhibits the reaction [the compound results in increased expression of LY6G mRNA] (PMID 37182445)
- LY96 protein results in increased susceptibility to the compound (PMID 16367934)
- pifithrin inhibits the reaction [the compound results in increased expression of LYZ2 mRNA] (PMID 18550754)
- methyldithiocarbamate inhibits the reaction [the compound results in increased expression of MALT1 mRNA] (PMID 24056979)
- lycium barbarum polysaccharide inhibits the reaction [the compound affects the localization of MAP1LC3B protein] (PMID 35099110)
- lycium barbarum polysaccharide inhibits the reaction [the compound results in decreased expression of MAP1LC3B mRNA] (PMID 35099110)
- NLRP3 protein promotes the reaction [the compound results in decreased expression of MAP1LC3B mRNA] (PMID 35099110)
- [stearic acid co-treated with the compound] affects the expression of MAP1LC3B protein (PMID 33810233)
- Ketamine inhibits the reaction [the compound results in increased phosphorylation of and results in increased activity of MAP2K1 protein] (PMID 19540866)
- the compound results in increased phosphorylation of and results in increased activity of MAP2K1 protein (PMID 19540866)
- MAP2K1 protein promotes the reaction [the compound inhibits the reaction [TGFB1 protein results in increased expression of SMAD6 mRNA]] (PMID 21295571)
- MAP2K1 protein promotes the reaction [the compound results in increased phosphorylation of SMAD3 protein] (PMID 21295571)
- Ketamine inhibits the reaction [the compound results in increased phosphorylation of and results in increased activity of MAP2K2 protein] (PMID 19540866)
- the compound results in increased phosphorylation of and results in increased activity of MAP2K2 protein (PMID 19540866)
- aciculatin inhibits the reaction [the compound results in increased phosphorylation of MAP2K4 protein] (PMID 21548916)
- the compound promotes the reaction [Manganese results in increased activity of MAP2K4 protein] (PMID 20589745)
- [Manganese co-treated with the compound] results in increased activity of and results in increased phosphorylation of MAP2K4 protein (PMID 20589745)
- Manganese promotes the reaction [the compound results in increased activity of MAP2K4 protein] (PMID 20589745)
- 3,4-dihydroxybenzohydroxamic acid inhibits the reaction [the compound results in increased expression of MAP3K1 mRNA] (PMID 25843059)
- [Tetrachlorodibenzodioxin co-treated with the compound] results in increased methylation of MAP3K11 gene (PMID 21212295)
- MAP3K5 protein results in increased susceptibility to the compound (PMID 21449566)
- the compound results in increased phosphorylation of and results in increased activity of MAP3K7 protein (PMID 23902980)
- luteolin-7-O-glucuronide inhibits the reaction [the compound results in increased phosphorylation of MAP3K7 protein] (PMID 32187984)
- [Eicosapentaenoic Acid co-treated with procyanidin B3] inhibits the reaction [the compound results in increased expression of MAP3K8 mRNA] (PMID 22169119)
- Eicosapentaenoic Acid inhibits the reaction [the compound results in increased expression of MAP3K8 mRNA] (PMID 22169119)
- genipin inhibits the reaction [the compound results in increased expression of MAP3K8 mRNA] (PMID 22687549)
- the compound results in increased phosphorylation of and results in increased activity of MAP3K8 protein (PMID 19159680)
- Lithium promotes the reaction [the compound results in increased phosphorylation of and results in increased activity of MAP3K8 protein] (PMID 19159680)
- MAP3K8 protein affects the reaction [the compound affects the transport of and affects the localization of TNF mRNA] (PMID 11163183)
- MAP3K8 protein affects the reaction [the compound results in increased phosphorylation of MAPK1 protein] (PMID 11163183)
- MAP3K8 protein affects the reaction [the compound results in increased phosphorylation of MAPK3 protein] (PMID 11163183)
- MAP3K8 protein affects the reaction [the compound results in increased secretion of TNF protein] (PMID 11163183)
- MAP3K8 protein affects the susceptibility to the compound (PMID 11163183)
- procyanidin B3 inhibits the reaction [the compound results in increased expression of MAP3K8 mRNA] (PMID 22169119)
- 17-hydroxyjolkinolide B inhibits the reaction [the compound results in increased phosphorylation of MAPK1 protein] (PMID 22080918)
- 2-(2-amino-3-methoxyphenyl)-4H-1-benzopyran-4-one inhibits the reaction [the compound results in increased expression of MAPK1 protein modified form] (PMID 19135555)
- 2-(2-amino-3-methoxyphenyl)-4H-1-benzopyran-4-one inhibits the reaction [the compound results in increased phosphorylation of MAPK1 protein] (PMID 19376148, 21048310)
- 2-(3-benzoyl)-4-hydroxy-1,1-dioxo-2H-1,2-benzothiazine-2-yl-1-phenylethanone inhibits the reaction [the compound results in increased phosphorylation of MAPK1 protein] (PMID 27523796)
- 2-chloro-4'-methoxychalcone inhibits the reaction [the compound results in increased phosphorylation of MAPK1 protein] (PMID 21988173)
- 3-O-beta-D-glucopyranosyl-spinasterol inhibits the reaction [the compound results in increased phosphorylation of MAPK1 protein] (PMID 22595195)

Compound: Lipopolysaccharides (MeSH D008070)
